diferuloylputrescine
Mus musculus, Comparative Toxicogenomics Database, MeSH C449540

Interactions in context:
- diferuloylputrescine inhibits the reaction [Lipopolysaccharides results in increased activity of NOS2 protein] (PMID 22366099)
- diferuloylputrescine inhibits the reaction [Lipopolysaccharides results in increased expression of NOS2 mRNA] (PMID 22366099)
- diferuloylputrescine inhibits the reaction [Lipopolysaccharides results in increased expression of NOS2 protein] (PMID 22366099)
- [diferuloylputrescine results in decreased expression of NOS2 protein] which results in decreased chemical synthesis of Nitric Oxide (PMID 22366099)

Effects on cell and tissue processes:
- [Zearalenone affects metabolic process] which results in increased abundance of diferuloylputrescine, in Liver (PMID 34537261)
